Candidate Mus musculus genes, from OCR of the figure and alias matching: Bad, Mtor, ras

Caption: Sensitive rapamycin signaling pathways and route for inhibition of the mTOR pathway. The normal mTOR signaling pathway leads to new cell development via ribosomal machinery and through the initiation of the translation process. Hence, rapamycin inhibits the mTOR pathway that leads to inhibition of cell growth, proliferation, and cell cycle progression. RTK: receptor tyrosine kinase; GPR: G-protein coupled receptor; RAS: renin angiotensin system; PIK3: phosphoinositide-3-kinase; Akt: protein kinase-B; IkB: nuclear factor; NFkB: nuclear factor kappa light chain enhancer of activated B cells; mTOR: mammalian target of rapamycin; 4E-BP1: eukaryotic translation initiation factor; p70s6k: ribosomal protein S6 kinase.
Paper: Herbal Ingredients in the Prevention of Breast Cancer: Comprehensive Review of Potential Molecular Targets and Role of Natural Products. Esra Küpeli Akkol, et al. Oxid Med Cell Longev. 2022;2022:6044640. PMC9398845, F1
Pathway figure: Herbal Ingredients in the Prevention of Breast Cancer: Comprehensive Review of Potential Molecular Targets and Role of Natural Products
